# pectic polysaccharide degradation locus of Bacteroides ovatus strain ATCC 8483 (PUL0787)

Experimentally studied polysaccharide utilization locus (dbCAN-PUL).
Substrate: pectic polysaccharide
Direction: degradation
Organism: Bacteroides ovatus strain ATCC 8483
Genome: NZ_CP012938.1, 5695360-5755102
Loci: Bovatus_RS21500-Bovatus_RS21650 (Bovatus_04395-Bovatus_04426)
Evidence: RNA-seq, reducing-sugar assay, growth assay
PMID: 39892338
CAZyme families: CE12,CE12|CE12,CE4,GH105,GH106,GH2,GH28,GH42,GH43_18|GH43_34,PL11_1,PL26
Paper: In vitro fermentation of a purified fraction of polysaccharides from the root of Brassica rapa L. by human gut microbiota and its interaction with Bacteroides ovatus. 39892338, Food Chem. 2025 May 1;473:143109. doi: 10.1016/j.foodchem.2025.143109. Epub 2025 Jan 27.

In this study, the physicochemical properties, in vitro fermentation, and interaction with Bacteroides ovatus of a purified fraction of polysaccharides from the root of Brassica rapa (BRP2-2) were investigated. It was demonstrated with an in vitro anaerobic fermentation model that BRP2-2 significantly increased (p < 0.05) the relative abundance of Bacteroides spp. After 24 h incubation of BRP2-2 with Bacteroides ovatus alone, 10.24 +/- 0.69, 8.76 +/- 0.48 and 3.37 +/- 0.26 mM of acetate, propionate and isovalerate were produced, respectively. Moreover, transcriptome analysis of B. ovatus showed that 143 genes were up-regulated by BRP2-2, including five discrete polysaccharide utilization loci and two carbohydrate-active enzyme clusters. Based on the annotation of carbohydrate enzyme function, we speculate that BRP2-2 is a pectic polysaccharide containing homogalacturonan, rhamnogalacturonan I and rhamnogalacturonan II domains. These results suggested that BRP2-2 was degraded by B. ovatus, which produced metabolites with beneficial effects on host health.

Genes in order:

Bovatus_RS21500, 1-2766 (-): CAZyme, GH106
Bovatus_RS21505, 2763-4166 (-): CAZyme, GH28
Bovatus_RS21510, 4163-4765 (-): DUF4450 domain-containing protein
Bovatus_RS21515, 4716-6251 (-): CAZyme, GH28
Bovatus_RS21520, 6300-7538 (-): CAZyme, CE12
Bovatus_RS21525, 7668-10544 (-): CAZyme, GH2
Bovatus_RS21530, 10787-13144 (+): CAZyme, GH43_18 + GH43_34
Bovatus_RS21535, 13176-15326 (+): CAZyme, GH42
Bovatus_RS21540, 15365-15730 (+): hypothetical protein
Bovatus_RS21545, 15775-17160 (+): CAZyme, GH28
Bovatus_RS21550, 17249-17935 (+): SGNH/GDSL hydrolase family protein
Bovatus_RS21555, 18037-20118 (-): RagB/SusD family nutrient uptake outer membrane protein
Bovatus_RS21560, 20143-23274 (-): transporter, TC 1.B.14.6.1
Bovatus_RS21565, 23778-24956 (-): tyrosine-type recombinase/integrase
Bovatus_RS21570, 25356-26369 (+): fimbrillin family protein
Bovatus_RS21575, 26415-28040 (+): fimbrillin family protein
Bovatus_RS21580, 28100-31279 (+): transporter, TC 1.B.14.6.1
Bovatus_RS21585, 31301-33313 (+): RagB/SusD family nutrient uptake outer membrane protein
Bovatus_RS21590, 33360-36410 (+): transporter, TC 1.B.14.6.1
Bovatus_RS21595, 36432-38153 (+): RagB/SusD family nutrient uptake outer membrane protein
Bovatus_RS21600, 38234-40318 (+): CAZyme, PL11_1
Bovatus_RS21605, 40500-43898 (+): CAZyme, PL26
Bovatus_RS21610, 43879-45639 (-): ATP-binding protein
Bovatus_RS21615, 46352-47986 (-): CAZyme, CE12 + CE12
Bovatus_RS21620, 48116-49258 (-): CAZyme, GH105
Bovatus_RS21625, 49503-51344 (+): CAZyme, PL11_1
Bovatus_RS21630, 51348-52757 (+): CAZyme, GH105
Bovatus_RS21635 (rhaM), 52776-53090 (+): L-rhamnose mutarotase
Bovatus_RS21640, 53181-57464 (+): transcription factor, HTH_AraC,HTH_AraC,DBD-SUPERFAMILY + 0036286,DBD-SUPERFAMILY + 0035607
Bovatus_RS21645, 57631-58599 (+): CAZyme, CE4
Bovatus_RS21650, 58613-59743 (+): CAZyme, GH105